Progress and new questions in understanding the mechanisms controlling plant nitrogen responses
Progress and new questions in understanding the mechanisms controlling plant nitrogen responses. Shuichi Yanagisawa, et al. Plant Biotechnol (Tokyo). 2026 Mar 25;43(1). PMC13170786, F0

Figure 2. Regulation of the nitrate assimilation pathway by NLP TFs. (A) Locations of nitrate-responsive cis-regulatory DNA elements (NREs) in the vicinity of genes involved in nitrate reduction. NRT2.1 and NRT2.2 encode high-affinity nitrate transporters; NIA1 encodes nitrate reductase; NITR2;1 and NITR2;2 encode nitrite transporters; NIR1 encodes nitrite reductase. Red bars indicate the locations of NREs, while yellow bars indicate the locations of highly degraded semi-palindromic NREs in the 5′-upstream region of NIA1. Two homologous regions between the promoter sequences of NRT2.1 and NRT2.2, which contain NREs, are indicated using two blue quadrilaterals. Black arrows: transcription start site; black arrowheads: translation start site. (B) Positions of the protein products from the NRT2.1, NRT2.2, NIA1, NITR2;1, NITR2;2, and NIR1 genes in the nitrate assimilation pathway. Positions of glutamine synthetase and glutamate synthase (glutamine 2-oxoglutarate aminotransferase) involved in ammonium assimilation are also indicated
